Isg20: innate immunity interactions
Curated in InnateDB. Organism: Mus musculus.

- Isg20 interacts with Irf8 (physical association; Isg20 dna). chromatin immunoprecipitation array, macrophage, ascites, PMID 21731497